An enzyme

Reaction
- sucrose + [(2->1)-beta-D-fructosyl]n = glucose + [(2->1)-beta-D-fructosyl]n+1

Reactions in KEGG
- G10497(n) + Sucrose <=> G10497(n+1) + D-Glucose (R06059)
- Sucrose + (2,1-beta-D-Fructosyl)n <=> D-Glucose + (2,1-beta-D-Fructosyl)n (R04194)

Substrates
- sucrose; [(2->1)-beta-D-fructosyl]n

Products
- glucose; [(2->1)-beta-D-fructosyl]n+1

Pathways
- Starch and sucrose metabolism (map00500)
- Metabolic pathways (map01100)

Name of this enzyme: inulosucrase
EC 2.4.1.9
Class: Transferases > Glycosyltransferases > Hexosyltransferases
Systematic name: sucrose:(2->1)-beta-D-fructan 1-beta-D-fructosyltransferase
Also called: sucrose 1-fructosyltransferase; sucrose:2,1-beta-D-fructan 1-beta-D-fructosyltransferase

Comment
- Converts sucrose into inulin and D-glucose. Some other sugars can act as D-fructosyl acceptors.

Orthologs
- inulosucrase (inuJ, K20811)

History
- EC 2.4.1.9 created 1961

References
- BHATIA IS et al. Transfructosidase from Agave vera cruz Mill. Biochem J 61:171-4 (1955) PMID:13260192
- DEDONDER R. [The glucides of the Jerusalem artichoke. III. Synthesis of glucofructosanes in vitro by extracts of different organs of the artichoke.] Bull Soc Chim Biol (Paris) 34:171-82 (1952) PMID:14935737
- EDELMAN J and BACON JS. Transfructosidation in extracts of the tubers of Helianthus tuberosus L. Biochem J 49:529-40 (1951) PMID:14886320
